Dus2 (MGI:MGI:1913619)
Organism: Mus musculus
Type: Gene Ontology causal activity model

Other statements:
- Dus2 (located in mitochondrion) [high throughput direct assay: PMID 18614015]